MNXR143223: Mannose inositol P 2 ceramide synthase ceramide 3 24C (yeast specific)

Reaction: 1 2 Diacylglycerol (yeast specific) (MNXM1012) + Mannose inositol P 2 ceramide ceramide 3 24C (yeast specific) (MNXM19195) = Mannose inositol phosphorylceramide ceramide 3 24C (yeast specific) (MNXM12212) + Phosphatidyl 1D myo inositol (yeast specific) (MNXM2273)
Not balanced or not checked.
Compounds:
- 1 2 Diacylglycerol (yeast specific) (MNXM1012; biggM:12dgr_SC)
- Mannose inositol P 2 ceramide ceramide 3 24C (yeast specific) (MNXM19195; biggM:mip2c324_SC)
- Mannose inositol phosphorylceramide ceramide 3 24C (yeast specific) (MNXM12212; biggM:mipc324_SC)
- Phosphatidyl 1D myo inositol (yeast specific) (MNXM2273; biggM:ptd1ino_SC)

The same reaction in each source database:
- BiGG MIP2CS324_SC (Mannose inositol P 2 ceramide synthase ceramide 3 24C (yeast specific)): 0.01 1 2 Diacylglycerol  yeast specific C3540H6644O500 + 0.01 Mannose  inositol P 2 ceramide  ceramide 3  24C   yeast specific C6000H11500N100O2600P200 = 0.01 Mannose inositol phosphorylceramide  ceramide 3  24C   yeast specific C5400H10500N100O1800P100 + 0.01 Phosphatidyl 1D myo inositol  yeast specific C4140H7644O1300P100
